A KEGG ortholog group

Pathways
  Quorum sensing (map02024)
  Protein export (map03060)
  Bacterial secretion system (map03070)

Functional classification
  KEGG Orthology (KO) > Brite Hierarchies > Protein families: signaling and cellular processes > Secretion system
  Secretion system > Sec (secretion) system > Prokaryotic Sec-SRP core components

The ortholog described above: preprotein translocase subunit SecY
KEGG ortholog K03076
Symbol: secY

Genes in model organisms
  Escherichia coli K-12 MG1655: secY
  Bacillus subtilis subsp. subtilis 168: secY
  Mycobacterium tuberculosis H37Rv: secY
  Pseudomonas aeruginosa PAO1: secY
  Synechocystis sp. PCC 6803: secY

Cross-references
  COG: COG0201
  TC: 3.A.5

References
  Flower AM. The SecY translocation complex: convergence of genetics and structure. Trends Microbiol 15:203-10 (2007) doi:10.1016/j.tim.2007.03.001
  Dalal K and Duong F. The SecY complex forms a channel capable of ionic discrimination. EMBO Rep 10:762-8 (2009) doi:10.1038/embor.2009.87
